# hsa-miR-6850-5p

Organism: Homo sapiens
Source: miRTarBase
Content: experimentally tested microRNA to target interactions; genes are those of the organism named

Weak evidence from HITS-CLIP, PMID 23824327 (3):
- ENO4 (enolase 4)
- ZNF446 (zinc finger protein 446)
- TP53INP1 (tumor protein p53 inducible nuclear protein 1)

Weak evidence from PAR-CLIP, PMID 20371350 (1):
MICAL2
